Pathway: L-lysine biosynthesis via DAP pathway
Organism: Synechocystis sp. (strain ATCC 27184 / PCC 6803 / Kazusa)

Class: Amino-acid biosynthesis

Sub-pathway: (S)-tetrahydrodipicolinate from L-aspartate
Step 2 of 4: Aspartate-semialdehyde dehydrogenase, gene asd (slr0549), UniProt Q55512, EC 1.2.1.11
  L-aspartate 4-semialdehyde + phosphate + NADP(+) = 4-phospho-L-aspartate + NADPH + H(+) [RHEA:24284]
  Function: Catalyzes the NADPH-dependent formation of L-aspartate-semialdehyde (L-ASA) by the reductive dephosphorylation of L-aspartyl-4-phosphate.
Step 3 of 4: 4-hydroxy-tetrahydrodipicolinate synthase, gene dapA (slr0550), UniProt Q55513, EC 4.3.3.7
  L-aspartate 4-semialdehyde + pyruvate = (2S,4S)-4-hydroxy-2,3,4,5-tetrahydrodipicolinate + H2O + H(+) [RHEA:34171]
  Location: Cytoplasm
  Evidence for the pathway: by sequence model
Step 4 of 4: 4-hydroxy-tetrahydrodipicolinate reductase, gene dapB (sll1058), UniProt P72642, EC 1.17.1.8
  (S)-2,3,4,5-tetrahydrodipicolinate + NAD(+) + H2O = (2S,4S)-4-hydroxy-2,3,4,5-tetrahydrodipicolinate + NADH + H(+) [RHEA:35323]
  (S)-2,3,4,5-tetrahydrodipicolinate + NADP(+) + H2O = (2S,4S)-4-hydroxy-2,3,4,5-tetrahydrodipicolinate + NADPH + H(+) [RHEA:35331]
  Location: Cytoplasm
  Function: Catalyzes the conversion of 4-hydroxy-tetrahydrodipicolinate (HTPA) to tetrahydrodipicolinate.
  Evidence for the pathway: by sequence model

Sub-pathway: LL-2,6-diaminopimelate from (S)-tetrahydrodipicolinate (aminotransferase route)
Step 1 of 1: LL-diaminopimelate aminotransferase, gene dapL (sll0480), UniProt Q55828, EC 2.6.1.83
  (2S,6S)-2,6-diaminopimelate + 2-oxoglutarate = (S)-2,3,4,5-tetrahydrodipicolinate + L-glutamate + H2O + H(+) [RHEA:23988] PMID:16361515
  Cofactors: pyridoxal 5'-phosphate
  Evidence for the pathway: by sequence model

Sub-pathway: DL-2,6-diaminopimelate from LL-2,6-diaminopimelate
Step 1 of 1: Diaminopimelate epimerase, gene dapF (slr1665), UniProt P74667, EC 5.1.1.7
  (2S,6S)-2,6-diaminopimelate = meso-2,6-diaminopimelate [RHEA:15393]
  Location: Cytoplasm
  Evidence for the pathway: by sequence model

Sub-pathway: L-lysine from DL-2,6-diaminopimelate
Step 1 of 1: Diaminopimelate decarboxylase, gene lysA (sll0504), UniProt Q55484, EC 4.1.1.20
  meso-2,6-diaminopimelate + H(+) = L-lysine + CO2 [RHEA:15101]
  Cofactors: pyridoxal 5'-phosphate
  Function: Specifically catalyzes the decarboxylation of meso-diaminopimelate (meso-DAP) to L-lysine.
  Evidence for the pathway: by sequence model
